Pathway figure: Possible model for indole signaling in E
Paper: Indole Can Act as an Extracellular Signal in Escherichia coli. Dandan Wang, et al. J Bacteriol. 2001 Jul;183(14):4210-4216. PMC95310, F4

Caption: Possible model for indole signaling in E. coli. The tnaAB operon is depicted and is activated by CRP-cAMP as nutrients are depleted. This results in indole production via the TnaA (tryptophanase) enzyme. The indole is secreted and acts as an extracellular signal. The components of the signal response pathway are unknown and are indicated by a question mark.
